IGHG4-IGKC complex
Homo sapiens, CORUM

IgG is the predominant antibody heavy chain isotype found in the body. The four IgG subclasses were numbered in reference to the rank order (IgG1 > IgG2 > IgG3 > IgG4(IGHG4)) of the serum levels of these antibodies in the blood of healthy subjects (PMID: 20176268).

Functions: complement activation, classical pathway; antibacterial humoral response
Drugs: Imlifidase (IdeS) is a streptococcal cysteine protease that cleaves IgG antibodies into F(ab’)2 and Fc fragments with a high degree of specificity. In healthy human subjects, it was shown that imlifidase cleaved the entire plasma IgG-pool only minutes after dosing (PMID: 26177518).
Cell line: in vitro
Purification: x-ray crystallography
Reference: PMID 1522589

Subunits (2):
- IGKC (immunoglobulin kappa constant): Immunoglobulin kappa constant
- IGHG4 (immunoglobulin heavy constant gamma 4 (G4m marker)): Immunoglobulin heavy constant gamma 4
